2-epi-5-epi-valiolone dehydrogenase
Rhea reaction RHEA:78167

Enzyme classification: EC 1.3.1.126, 2-epi-5-epi-valiolone dehydrogenase
Equation: 2-epi-5-epi-valiolone + NAD(+) = demethylgadusol + NADH + 2 H(+)
Left side:
- 2-epi-5-epi-valiolone: CHEBI:84187; formula C7H12O6, charge 0; SMILES O=C1C[C@@](O)(CO)[C@@H](O)[C@H](O)[C@@H]1O
- NAD(+) [NAD(1−)]: CHEBI:57540; formula C21H26N7O14P2, charge -1; SMILES NC(=O)c1ccc[n+]([C@@H]2O[C@H](COP(=O)([O-])OP(=O)([O-])OC[C@H]3O[C@@H](n4cnc5c(N)ncnc54)[C@H](O)[C@@H]3O)[C@@H](O)[C@H]2O)c1
Right side:
- demethylgadusol [demethylgadusol(1−)]: CHEBI:228249; formula C7H9O6, charge -1; SMILES O=C1C[C@@](O)(CO)[C@@H](O)C([O-])=C1O
- NADH [NADH(2−)]: CHEBI:57945; formula C21H27N7O14P2, charge -2; SMILES NC(=O)C1=CN([C@@H]2O[C@H](COP(=O)([O-])OP(=O)([O-])OC[C@H]3O[C@@H](n4cnc5c(N)ncnc54)[C@H](O)[C@@H]3O)[C@@H](O)[C@H]2O)C=CC1
- 2 x H(+) [hydron]: CHEBI:15378; formula H, charge 1; SMILES [H+]
Reaction SMILES (left to right): O=C1C[C@@](O)(CO)[C@@H](O)[C@H](O)[C@@H]1O.NC(=O)C1=CC=C[N+]([C@@H]2O[C@H](COP(=O)([O-])OP(=O)([O-])OC[C@H]3O[C@@H](N4C=NC5=C4N=CN=C5N)[C@H](O)[C@@H]3O)[C@@H](O)[C@H]2O)=C1>>O=C1C[C@@](O)(CO)[C@@H](O)C([O-])=C1O.NC(=O)C1=CN([C@@H]2O[C@H](COP(=O)([O-])OP(=O)([O-])OC[C@H]3O[C@@H](N4C=NC5=C4N=CN=C5N)[C@H](O)[C@@H]3O)[C@@H](O)[C@H]2O)C=CC1.[H+].[H+]
Status: approved, chemically balanced.
Cross-references: MetaCyc RXN-17364; KEGG R13233

Literature: PMID:25965179
